Proposed signaling mechanism underlying the neuroprotective role of tPA.tPA enters the cell where it indirectly activates cellular signaling mechanisms, including Janus kinase 2 (JAK2) and/or mammalian target of rapamycin (mTOR)
The pleiotropic effects of tissue plasminogen activator in the brain: implications for stroke recovery. Julia A. Grummisch, et al. Neural Regen Res. 2016 Sep;11(9):1401-1402. PMC5090832, F2

Proposed signaling mechanism underlying the neuroprotective role of tPA.tPA enters the cell where it indirectly activates cellular signaling mechanisms, including Janus kinase 2 (JAK2) and/or mammalian target of rapamycin (mTOR). tPA may function through the JAK2 pathway initially to activate signal transducer and activator of transcription 3 (p-STAT3) and promote gene transcription, and/or activate the mTOR cascade for eventual activation of p-S6, and/or converge onto another pathway to enhance expression of ribosomal p-S6. When activated, both the JAK2 and mTOR pathways may converge and contribute to p-S6 phosphorylation, which in turn may contribute to enhanced protein translation and improved neuronal survival.

Automatic matches of the figure's words to Homo sapiens gene names (unchecked): JAK2, MTOR, STAT3
Automatic matches of the figure's words to Mus musculus gene names (unchecked): Jak2, Mtor, Stat3
